Relations of Homo sapiens PIP4K2A in HumanCyc, through Pathway Commons
Pathway Commons derived these pairs by rule from the database's reactions. Any PMIDs belong to those reactions, and may not test the pair.

PIP4K2A catalyses a step that precedes the step catalysed by INPP5E [PMID 2538472, 9367159, 10764818]; INPP5F [PMID 2538472, 9367159, 11274189]; PTEN [PMID 2538472, 8681945, 9211928, 9367159, 9593664, 9660759 and 7 more]; TPTE2 [PMID 2538472, 7556092, 9211928, 9367159, 9367831, 10231032 and 2 more].
PIP4K2A controls consumption of 1-phosphatidyl-1D-myo-inositol 3-phosphate [PMID 2538472, 9367159].
PIP4K2A controls production of 1-phosphatidyl-1D-myo-inositol 3,4-bisphosphate [PMID 2538472, 9211928, 9367159, 9660759, 11604140, 12422219 and 2 more].